A KEGG ortholog group

Functional classification:
- KEGG Orthology (KO) > Brite Hierarchies > Protein families: signaling and cellular processes > Transporters
- Transporters > Other transporters > Electrochemical potential-driven transporters

This ortholog is sulfate permease, SulP family.
KEGG ortholog K03321
Symbol: TC.SULP

Genes in model organisms:
- Saccharomyces cerevisiae (budding yeast): VSB1
- Escherichia coli K-12 MG1655: dauA
- Bacillus subtilis subsp. subtilis 168: ybaR, yvdB
- Schizosaccharomyces pombe (fission yeast): vsb1
- Mycobacterium tuberculosis H37Rv: Rv1707
- Pseudomonas aeruginosa PAO1: PA0029, PA2563
- Synechocystis sp. PCC 6803: sll0834, slr0096, slr1229

Cross-references:
- COG: COG0659
- TC: 2.A.53.3

References:
- Price GD et al. Identification of a SulP-type bicarbonate transporter in marine cyanobacteria. Proc Natl Acad Sci U S A 101:18228-33 (2004) doi:10.1073/pnas.0405211101
- Felce J and Saier MH Jr. Carbonic anhydrases fused to anion transporters of the SulP family: evidence for a novel type of bicarbonate transporter. J Mol Microbiol Biotechnol 8:169-76 (2004) doi:10.1159/000085789
